A lipid-related gene of Mus musculus (LIPID MAPS Proteome Database).

Similarity: Belongs to the thiolase family.
GO function: transferase activity, transferring acyl groups other than amino-acyl groups (IEA)
GO component: mitochondrion (IDA)
Domains: Thiolase; Thiolase, active site; Thiolase, conserved site; Thiolase, C-terminal; Thiolase-like; Thiolase-like, subgroup; Thiolase, N-terminal

Together, these records describe Acat3, acetyl-Coenzyme A acetyltransferase 3 (Mus musculus).